MNXR198010: (2E,6E)-farnesyl-diphosphate diphosphate-lyase (germacrene-B-forming)

Reaction: diphosphate + (1E,4E)-germacrene B = (2E,6E)-farnesyl diphosphate
Mass and charge balanced.
EC numbers: 4.2.3.71 ((E,E)-germacrene B synthase)

The same reaction in each source database:
- KEGG R08545 ((2E,6E)-farnesyl-diphosphate diphosphate-lyase (germacrene-B-forming)): trans,trans-Farnesyl diphosphate <=> Germacrene B + Diphosphate
- Rhea 25444: (2E,6E)-farnesyl diphosphate = (1E,4E)-germacrene B + diphosphate
- ModelSEED rxn12186 ((2E,6E)-Farnesyl-diphosphate diphosphate-lyase (germacrene-B-forming); (2E,6E)-farnesyl-diphosphate diphosphate-lyase [(E,E)-germacrene-B-forming]; (E,E)-germacrene B synthase; (germacrene-B-forming); R08545): Farnesyldiphosphate = PPi + H+ + Germacrene B
